# VPS29
Organism: Homo sapiens
Identifier: Q9UBQ0
Protein name: Vacuolar protein sorting-associated protein 29

Regulation collected from pathway and interaction resources:
1. Binding partners, no direction known: FRA10AC1 [HPRD, SPIKE; PMID 16169070]; RGS2 [HPRD, Lit-BM-17, SPIKE; PMID 16169070, 21900206]; TBC1D5 [HINT, IntAct, Lit-BM-17, SPIKE; PMID 19531583, 20923837, 22354992, 24603492, 27827364, 33961781, 35271311, 37172566, 16713569]; VPS26A [HINT, IntAct; PMID 11102511, 16732284, 17891154, 26496610, 33961781, 35271311, 37172566]; VPS35 [DIP, HINT, HPRD, HuRI, IntAct; PMID 17891154, 24747528, 11102511, 24152121, 24344282, 24980502, 25502805, 29229824, 33762348, 33961781, 35271311, 37172566, 38487369, 38607248, 25416956, 31515488, 32296183]; VPS35L [HINT, IntAct; PMID 33961781, 35271311, 37172566, 38062209, 38459129]

Intercellular roles and location: intracellular